a cardiolipin + H2O = a 1,2-diacyl-sn-glycero-3-phospho-(1'-sn-glycerol) + a 1,2-diacyl-sn-glycero-3-phosphate + H(+)
Rhea reaction RHEA:44884

Left side:
- a cardiolipin [cardiolipin(2−)]: CHEBI:62237; formula C13H16O17P2R4, charge -2; SMILES [1*]C(=O)OC[C@H](COP(=O)([O-])OCC(O)COP(=O)([O-])OC[C@@H](COC([3*])=O)OC([4*])=O)OC([2*])=O
- H2O [water]: CHEBI:15377; formula H2O, charge 0; SMILES O
Right side:
- a 1,2-diacyl-sn-glycero-3-phospho-(1'-sn-glycerol) [1,2-diacyl-sn-glycero-3-phospho-(1'-sn-glycerol)(1−)]: CHEBI:64716; formula C8H12O10PR2, charge -1; SMILES *C(=O)OC[C@H](COP(=O)([O-])OC[C@@H](O)CO)OC(*)=O
- a 1,2-diacyl-sn-glycero-3-phosphate [1,2-diacyl-sn-glycerol 3-phosphate(2−)]: CHEBI:58608; formula C5H5O8PR2, charge -2; SMILES [1*]C(=O)OC[C@H](COP(=O)([O-])[O-])OC([2*])=O
- H(+) [hydron]: CHEBI:15378; formula H, charge 1; SMILES [H+]
Reaction SMILES (left to right): [1*]C(=O)OC[C@H](COP(=O)([O-])OCC(O)COP(=O)([O-])OC[C@@H](COC([3*])=O)OC([4*])=O)OC([2*])=O.[H]O[H]>>*C(=O)OC[C@H](COP(=O)([O-])OC[C@@H](O)CO)OC(*)=O.[1*]C(=O)OC[C@H](COP(=O)([O-])[O-])OC([2*])=O.[H+]
Status: approved, chemically balanced.
Gene Ontology function: GO:0035755 cardiolipin phospholipase D activity

Enzymes curated in Swiss-Prot (7 proteins, 7 organisms):
- Homo sapiens (Human): PLD6, Mitochondrial cardiolipin hydrolase (Q8N2A8; physiological direction left-to-right; experimental; PMID:17028579, PMID:26711011, PMID:24599962)
- Bos taurus (Bovine): PLD6, Mitochondrial cardiolipin hydrolase (E1BE10; physiological direction left-to-right; by similarity)
- Canis lupus familiaris (Dog) (Canis familiaris): PLD6, Mitochondrial cardiolipin hydrolase (E2RD63; physiological direction left-to-right; by similarity)
- Danio rerio (Zebrafish) (Brachydanio rerio): pld6, Mitochondrial cardiolipin hydrolase (A3KNW0; physiological direction left-to-right; by similarity)
- Mus musculus (Mouse): Pld6, Mitochondrial cardiolipin hydrolase (Q5SWZ9; physiological direction left-to-right; by similarity)
- Xenopus laevis (African clawed frog): pld6, Mitochondrial cardiolipin hydrolase (A1L1C2; physiological direction left-to-right; by similarity)
- Xenopus tropicalis (Western clawed frog) (Silurana tropicalis): pld6, Mitochondrial cardiolipin hydrolase (Q28DT3; physiological direction left-to-right; by similarity)

Literature: PMID:26711011, PMID:17028579, PMID:4632675, PMID:274715
